glycine/serine biosynthesis
Source: HumanCyc, through Pathway Commons. Organism: Homo sapiens.
Genes (2): SHMT1, SHMT2
Small molecules (3): L-serine zwitterion; glycine zwitterion; tetrahydrofolyl-poly(glutamic acid) macromolecule
The pairs below are inferred automatically from reactions and complexes. Any citations are for those, not for the pair itself.

Binary relations derived from the pathway's reactions:
- SHMT1 catalyses a step that precedes the step catalysed by SHMT2 [PMID 627563, 8999870].
- Each of tetrahydrofolyl-poly(glutamic acid) macromolecule, L-serine zwitterion is consumed under control of SHMT1 [PMID 8505317, 9753690]; SHMT2 [PMID 8999870].
- glycine zwitterion is consumed under control of SHMT1 [PMID 8505317]; SHMT2 [PMID 8999870, 21876188].
- Each of tetrahydrofolyl-poly(glutamic acid) macromolecule, L-serine zwitterion is used to produce glycine zwitterion [PMID 9753690].
- glycine zwitterion is used to produce tetrahydrofolyl-poly(glutamic acid) macromolecule [PMID 9753690]; L-serine zwitterion [PMID 9753690, 21876188].
- SHMT1 controls production of L-serine zwitterion, tetrahydrofolyl-poly(glutamic acid) macromolecule [PMID 8505317]; glycine zwitterion [PMID 627563, 3110140, 6795186, 8505317, 9753690, 11802770].
- SHMT2 controls production of glycine zwitterion, tetrahydrofolyl-poly(glutamic acid) macromolecule [PMID 8999870]; L-serine zwitterion [PMID 8999870, 21876188].
- tetrahydrofolyl-poly(glutamic acid) macromolecule reacts with L-serine zwitterion [PMID 9753690].